JUN: innate immunity interactions
Curated in InnateDB. Organism: Homo sapiens.

JUN (c-jun) physically associates with the YTHDC2 promoter (physical association; YTHDC2 DNA). chromatin immunoprecipitation assay, hepatocyte, hepatoma cell, PMID 24269672
JUN physically associates with EP300 (physical association). anti bait coimmunoprecipitation, smooth muscle cell, tracheal smooth muscle, PMID 21268080
JUN physically associates with IL13 promoter (physical association; IL13 DNA). chromatin immunoprecipitation assay, CD4-positive, alpha-beta T cell, umbilical cord, PMID 21989417
JUN physically associates with IL4 promoter (physical association; IL4 DNA). chromatin immunoprecipitation assay, CD4-positive, alpha-beta T cell, umbilical cord, PMID 21989417
JUN physically associates with JUN promoter (physical association). chromatin immunoprecipitation assay, epithelial cell, medullary breast carcinoma cell, PMID 20102612
JUN physically associates with JUN promoter (physical association). chromatin immunoprecipitation assay, lymphoma cell line, PMID 12208876
JUN physically associates with KPNA2 (physical association). pull down, epithelial cell, embryonic kidney cell line, PMID 21988832
JUN physically associates with NFKBIA promoter (physical association; NFKBIA DNA). chromatin immunoprecipitation assay, lymphoma cell line, PMID 12208876
JUN physically associates with NOX4 promoter (physical association; NOX4 DNA). chromatin immunoprecipitation assay, fibroblast, lung cell line, PMID 24560583
JUN physically associates with PLA2G4A promoter (physical association). chromatin immunoprecipitation assay, smooth muscle cell, tracheal smooth muscle, PMID 21268080
JUN physically associates with PLA2G4C promoter (physical association; PLA2G4C DNA). chromatin immunoprecipitation assay, bronchial epithelial cell line, PMID 22082005
VDR physically associates with JUN (physical association). pull down, PMID 10330159